A compound

## Properties
Formula: C6H6O4
Exact mass: 142.0266
Mol weight: 142.1094

The compound described above: cis,trans-Hexadienedioate
KEGG compound C03647

## Cross-references
PubChem: 6428
ChEBI: 27671
NIKKAJI: J784.052G
